Complex: ADRB1-GPRASP1 complex
Species: Homo sapiens
Database: CORUM
Description: GPCR-associated sorting proteins (GASPs) play an important role in the post-endocytic sorting of GPCRs. They mediate the degradation or recycling pathway, and regulate cell signaling transduction and other biological processes (PMID: 32952108).
Functions: G protein-coupled receptor signaling pathway; adrenergic receptor signaling pathway
Cell line: SHSY-5Y cells
Purification: gst pull down
Reference: PMID 15086532

Subunits (2):
- ADRB1 (adrenoceptor beta 1): Beta-1 adrenergic receptor
- GPRASP1 (G protein-coupled receptor associated sorting protein 1): G-protein coupled receptor-associated sorting protein 1
